Organism: Schizosaccharomyces pombe
Source: Gene Ontology annotations (PomBase)

Targets (2):
- SPOM_SPNCRNA.933 (SPNCRNA.933), ncRNA: target of RNA polymerase II cis-regulatory region sequence-specific DNA binding, high-throughput direct assay, PMID 40015273
- SPOM_SPNCRNA.935 (SPNCRNA.935), ncRNA: target of RNA polymerase II cis-regulatory region sequence-specific DNA binding, high-throughput direct assay, PMID 40015273

Regulon: toe4 regulon
Regulator gene: SPAC11D3.07c, transcription factor
